rseX
Escherichia coli K-12 MG1655, RegulonDB 14.5

Location: 2033649-2033739, forward strand
Promoter sequences: the transcription start is the capital letter

Genes in order:
1. rseX (b4603): small regulatory RNA RseX

Transcription units:
- rseX, from promoter rseXp, start 0 from rseX, sequence tttgatatcggctttattaattcatttaatcaatatattagcactgattacaattataccTttttattattctgtgtcatg; ends at a mapped terminator. Strong evidence, PMID 16513633.
